Text mining of the figure suggests these Homo sapiens genes: ADAR, FLNB, RHOA, CDK13, COPA, MTOR

Caption: A-to-I editing in mRNA coding region resulting in missense mutation. When A-to-I editing occurs, as seen in AZIN1, it leads to non-synonymous mutations that promote tumor growth. This mutation elevates IL-8 levels, driving angiogenesis, while also increasing the protein’s affinity for anti-enzymes, leading to their degradation and supporting tumor proliferation, invasion, and metastasis. Similarly, A-to-I editing in the coding regions of other mRNAs, such as FLNB, CDK13, RHOA, and KPC1, causes inosine to be read as guanosine during translation. This substitution can result in changes to amino acid residues, potentially altering the structure and function of the proteins, thus facilitating tumor cell proliferation, invasion, and metastasis. Additionally, ADAR2-catalyzed A-to-I editing of COPA mRNA produces the COPAI164V variant, which promotes oncogenesis by inhibiting the PI3K/AKT/mTOR signaling pathway
Paper: Advances in A-to-I RNA editing in cancer. Yi Zhang, et al. Mol Cancer. 2024;23(NA). PMC11673720, F2
Pathway figure: A-to-I editing in mRNA coding region resulting in missense mutation
